Pathway figure: Molecular mechanisms for impaired antibody therapeutic activity in cancer
Paper: The Current Landscape of Antibody-based Therapies in Solid Malignancies. Ashu Shah, et al. Theranostics. 2021;11(3):1493-1512. PMC7738893, Figure 3
Candidate Homo sapiens genes, from OCR of the figure and alias matching: IL10, CD7, C6

Caption: Molecular mechanisms for impaired antibody therapeutic activity in cancer. 1) Tumor-derived exosomes and Nitric Oxide (NO) secretion from tumor; 2) membrane-bound TGFβ on Treg cells and secreted IL-10 contributes to impaired ADCC activity of NK cells, characterized by downregulation of NK cell activating receptor NKG2D and CD16 (FcγR) signaling and decreased IFNγ secretion; 3) Secretion of proangiogenic cytokines from macrophages in TME, downregulate the expression of VEGFR1, VEGFR3, on vascular endothelium and resulting in resistance to anti-VEGF antibody therapies; 4) Overexpression of don't eat me a signal (CD47) on tumors and its interaction with myeloid-specific checkpoint molecule SIRPα on tumor cells, contribute to dysfunction of phagocytic activity of macrophages and neutrophils through signaling via inhibitory ITIM motif; 5) IL-10 and TGFβ produced from Myeloid-Derived Suppressor Cells (MDSCs) impair FcγR signaling and thus dampen the phagocytic activity of macrophages and neutrophils; 6) Neutrophil-mediated antibody opsonized tumor cells killing, which involves CD11b/CD18 dependent conjugate formation and trogocytosis, abolishes by CD47-SIRPα axis;7) The overexpression of membrane-bound complement regulator proteins (mCRPs) such as CD55, CD59, etc. on tumor cells interfere with the binding of immune complexes (Antigen bound antibody) to C1q component of classical complement pathway and abolish Complement- dependent Cytotoxic (CDC) activity of antibodies; 8) Dampening of antibody-induced tumor antigen-specific immune response results due to reduced IFNγ secretion from exhausted NK cells leading to insufficient DC maturation and decreased T cell activation. TGFβ, transforming growth factor β; IL-10, interleukin-10; IFNγ, interferon-gamma; SIRPα, signal regulatory protein α; ITIM, immunoreceptor tyrosine-based inhibitory motif.
